Biosynthetic pathway of monolignols (in yellow rectangles)
Hairy Roots as Producers of Coumarins, Lignans, and Xanthones. Janusz Malarz, et al. Molecules. 2025 Sep;30(17). PMC12430439, F3

The biosynthetic pathway of monolignols (in yellow rectangles). PAL, phenylalanine ammonia-lyase; C4H, cinnamate 4-hydroxylase; 4CL, 4-coumaroyl:CoA ligase; C3H, p-coumarate 3-hydroxylase; CCoAOMT, caffeoyl-CoA O-methyl transferase; CCR, cinnamoyl-CoA reductase; CAD, cinnamyl alcohol de-hydrogenase, COMT, caffeic acid O-methyl transferase; F5H, ferulate 5-hydroxylase. PAL, C4H, and 4CL are considered key enzymes in the phenylpropanoid pathway, and their activity is often monitored in experiments using HRs
